Delphinidin 3-glucoside 5-caffoyl-glucoside (cpd15029) in ModelSEED biochemistry

formula C36H36O20, charge 0, mass 786.0; SMILES O=C(C=Cc1ccc(O)c(O)c1)OC[C@H]1O[C@@H](Oc2cc([O-])cc3[o+]c(-c4cc(O)c(O)c(O)c4)c(O[C@@H]4O[C@H](CO)[C@@H](O)[C@H](O)[C@H]4O)cc23)[C@H](O)[C@@H](O)[C@@H]1O; InChIKey IKPXCKVGTSPZDV-QHVGLBQHSA-N

KEGG C16313

Formed in:
- Caffeoyl-CoA + Delphin <=> CoA + Delphinidin 3-glucoside 5-caffoyl-glucoside (rxn07734, EC 2.3.1.153)
Consumed in:
- UDP-glucose + Delphinidin 3-glucoside 5-caffoyl-glucoside => UDP + H+ + Albireodelphin (rxn07713, EC 2.4.1.238)